MNXR120595: reaction in the MetaNetX namespace

Reaction: 12,13-epoxy-9,10-trichoene-2-ol (MNXM164052) + an oxidized flavin (MNXM729100) + H2O (WATER) = 2-hydroxytrichodiene (MNXM164142) + a reduced flavin (MNXM728238) + O2 (MNXM735438)
Not balanced or not checked.
Compounds:
- 12,13-epoxy-9,10-trichoene-2-ol (MNXM164052; metacycM:CPD-18382), C15H24O2, charge 0, SMILES CC1=CC[C@@](C)([C@@]2(C)CC(O)CC23CO3)CC1
- an oxidized flavin (MNXM729100; chebi:60531), C12H8N4O2*, charge -1, SMILES [*]N1C2=CC(C)=C(C)C=C2N=C2C(=O)[N-]C(=O)N=C21
- H2O (WATER; mnx:WATER), H2O, charge 0, SMILES [H]O[H]
- 2-hydroxytrichodiene (MNXM164142; metacycM:CPD-18381), C15H24O, charge 0, SMILES C=C1CC(O)C[C@]1(C)[C@]1(C)CC=C(C)CC1
- a reduced flavin (MNXM728238; chebi:62787), C12H11N4O2*, charge 0, SMILES [*]N1C2=CC(C)=C(C)C=C2NC2=C1NC(=O)NC2=O
- O2 (MNXM735438; chebi:15379), O2, charge 0, SMILES O=O
EC numbers: 1.14.14

The same reaction in each source database:
- MetaCyc RXN-17030: 2-hydroxytrichodiene + a reduced [NADPH-hemoprotein reductase] + dioxygen => 12,13-epoxy-9,10-trichoene-2-ol + an oxidized [NADPH-hemoprotein reductase] + H2O
